Reaction: D-glucose + glycogen(n-1) = Glycogen + H2O
Not balanced or not checked.
Compounds:
- D-glucose (MNXM1364061; chebi:4167), C6H12O6, charge 0, SMILES OC[C@H]1OC(O)[C@H](O)[C@@H](O)[C@@H]1O
- glycogen(n-1) (MNXM6281; seedM:cpd15302)
- Glycogen (MNXM738131; keggC:C00182), C24H42O21, charge 0, SMILES OC[C@H]1O[C@H](OC[C@H]2O[C@H](O[C@H]3[C@H](O)[C@@H](O)[C@@H](O)O[C@@H]3CO)[C@H](O)[C@@H](O)[C@@H]2O[C@H]2O[C@H](CO)[C@@H](O)[C@H](O)[C@H]2O)[C@H](O)[C@@H](O)[C@@H]1O
- H2O (WATER; mnx:WATER), H2O, charge 0, SMILES [H]O[H]

The same reaction in each source database:
- ModelSEED: H2O + Glycogen = D-Glucose + glycogen(n-1)

Names: glucan 1,4-alpha-glucosidase; GLCGSD

Source identifiers: ModelSEED rxn10533
MetaNetX MNXR136366
